Reprogramming of TCA cycle, fatty acid and glutamine metabolism in renal cancer
Metabolic Reprogramming in Renal Cancer: Events of a Metabolic Disease. Samik Chakraborty, et al. Biochim Biophys Acta Rev Cancer. ;1876(1):188559-188559. PMC8349779, F2

In RCC cells, both tricarboxylic acid (TCA) cycle and oxidative phosphorylation (OXPHOS) are down-regulated. The mitochondrial biogenesis is also downregulated in RCC cells. In the context of the fatty acid metabolism, synthesis of fatty acid and lipids are up-regulated whereas β-oxidation of fatty acids is downregulated. Levels of carnitines, the fatty acid carriers, are also increased in RCC. Moreover, metabolites and enzymes in the cholesterol and phospholipid synthesis are also upregulated which leads to accumulation of lipid droplets, which gives the distinct clear histologic phenotype for clear cell renal cancer cells. In terms of glutamine metabolism, increased glutamine and upregulated reductive carboxylation pathway facilitate glutamine-dependent lipogenesis. Also, the glutathione/oxidized glutathione (GSH/GSSG) pathway for glutamine is upregulated to counteract the oxidative stress. The metabolites are depicted by squares and enzymes or transporters are denoted by ovals in the figures. Green arrows: Increase in activity, Red arrows: Decrease in activity. Abbreviations: ABAT, 4-aminobutyrate aminotransferase; ACAT, acetyl-CoA acetyltransferase; COX-2, cyclooxygenase-2; CPT1, carnitine palmitoyltransferase 1; FAS, fatty acid synthase; FH, fumarase; GABA, g-aminobutyric acid; GLS, glutaminase; GGT, γ-glutamyl transpeptidase; GST, glutathione-S-transferase; HADH, hydroxyacyl-CoA dehydrogenase; HETE, hydroxyeicosatetraenoic acid; IDH, isocitrate dehydrogenase; LOX-2, lipoxygenase-2; LPA, lysophosphatidic acid; MCAD, medium-chain specific acyl-CoA dehydrogenase; PA, phosphatidic acid; ROS, reactive oxygen species; SCD1, stearoyl-CoA desaturase-1; SCEH, short-chain enoyl-CoA hydratase; SDH, succinate dehydrogenase. VLCAD, very long-chain specific acyl-CoA dehydrogenase.

Text mining of the figure suggests these Homo sapiens genes: MYBBP1A, HT, ACY1, FH, HADH, ABAT, LOX, MT-CO2, FAS, LPA, GLS, MYC, SLC1A5
Text mining of the figure suggests these Mus musculus genes: Mybbp1a, Ht, Acy1, H2, fh, Hadh, Abat, Lox, mt-Co2, Fas, Scd1, Gls, Myc, Slc1a5
